Reaction: UDP-N-acetyl-alpha-D-muramoyl-L-alanyl-gamma-D-glutamyl-meso-2,6-diaminopimelate + D-Alanyl-D-methionine + ATP = UDP-N-acetylmuramoyl-L-alanyl-D-glutamyl-6-carboxy-L-lysyl-D-alanyl- D-methionine + ADP + phosphate
Not balanced or not checked.
Compounds:
- UDP-N-acetyl-alpha-D-muramoyl-L-alanyl-gamma-D-glutamyl-meso-2,6-diaminopimelate (MNXM1446; chebi:83905), C35H51N7O26P2, charge -4, SMILES CC(=O)N[C@H]1[C@@H](OP(=O)([O-])OP(=O)([O-])OC[C@H]2O[C@@H](N3C=CC(=O)NC3=O)[C@H](O)[C@@H]2O)O[C@H](CO)[C@@H](O)[C@@H]1O[C@H](C)C(=O)N[C@@H](C)C(=O)N[C@H](CCC(=O)N[C@@H](CCC[C@@H]([NH3+])C(=O)[O-])C(=O)[O-])C(=O)[O-]
- D-Alanyl-D-methionine (MNXM164707; sabiorkM:23447)
- ATP (MNXM3; chebi:30616), C10H12N5O13P3, charge -4, SMILES NC1=NC=NC2=C1N=CN2[C@@H]1O[C@H](COP(=O)([O-])OP(=O)([O-])OP(=O)([O-])[O-])[C@@H](O)[C@H]1O
- UDP-N-acetylmuramoyl-L-alanyl-D-glutamyl-6-carboxy-L-lysyl-D-alanyl- D-methionine (MNXM169372; sabiorkM:23451)
- ADP (MNXM40333; chebi:456216), C10H12N5O10P2, charge -3, SMILES NC1=NC=NC2=C1N=CN2[C@@H]1O[C@H](COP(=O)([O-])OP(=O)([O-])[O-])[C@@H](O)[C@H]1O
- phosphate (MNXM9; chebi:43474), HO4P, charge -2, SMILES [H]OP(=O)([O-])[O-]

The same reaction in each source database:
- SABIO-RK: ATP + UDP-N-acetylmuramoyl-L-alanyl-D-gamma-glutamyl-meso-2,6- diaminopimelate + D-Alanyl-D-methionine = ADP + Phosphate + UDP-N-acetylmuramoyl-L-alanyl-D-glutamyl-6-carboxy-L-lysyl-D-alanyl- D-methionine

Names: UDP-N-acetylmuramoyl-tripeptide--D-alanyl-D-alanine ligase
EC numbers: 6.3.2.10 (UDP-N-acetylmuramoyl-tripeptide--D-alanyl-D-alanine ligase)
Source identifiers: SABIO-RK 9628
MetaNetX MNXR133856
